Trpc6 (MGI:MGI:109523)
GO-CAM causal activity model. Organism: Mus musculus.

Annotated activities:
- Trpc6 acts causally upstream of or within positive regulation of ion transmembrane transporter activity [sequence orthology: PMID 10998353]
- Trpc6 acts causally upstream of or within positive regulation of cytosolic calcium ion concentration [direct assay: PMID 9368034]
- Trpc6 acts causally upstream of or within positive regulation of calcium ion transport [sequence orthology: PMID 10998353]
- Trpc6 has monoatomic ion channel activity [direct assay: PMID 15194687]
- Trpc6 has protein binding; input Nphs2 [physical interaction: PMID 15924139]
- Trpc6 has protein binding; input Nphs1 [physical interaction: PMID 15924139]
- Trpc6 has store-operated calcium channel activity [direct assay: PMID 8646775]
Other statements:
- Trpc6 (located in plasma membrane (part of podocyte)) [direct assay: PMID 15924139]
- Trpc6 (located in plasma membrane) [sequence alignment: PMID 9368034]
- Trpc6 (located in plasma membrane) [sequence orthology: PMID 10998353]
- Trpc6 (located in slit diaphragm (part of glomerular tuft; part of podocyte)) [direct assay: PMID 15924139]